naringenin biosynthesis (engineered)

Source: MetaCyc pathway diagram

Identifier: PWY-7397

Processes:
1. tyr => ammonium + 4-coumarate
   catalysed by: phenylalanine/tyrosine ammonia-lyase
2. 4-coumarate + coenzyme A + ATP => 4-coumaroyl-CoA + diphosphate + AMP
   catalysed by: cinnamate:CoA ligase [peroxisome]; 4CL3; cinnamate:CoA ligase [peroxisome] (needs or is activated by K+ [peroxisome], Mg2+ [peroxisome]); sinapate coenzyme A ligase / 4-coumarate coenzyme A ligase; 4-coumarate--CoA ligase 1; 4CL2; 4-coumarate coenzyme A ligase 1; 4-coumarate coenzyme A ligase; CouB; FerA; 4-coumarate coenzyme A ligase (needs or is activated by Mg2+)
3. 3 malonyl-CoA + 3 H+ + 4-coumaroyl-CoA => naringenin chalcone + 4 coenzyme A + 3 CO2
   catalysed by: naringenin-chalcone synthase; aromatic polyketide synthase; chalcone synthase; CHS_H1; TT4
4. naringenin chalcone => (2S)-naringenin
   catalysed by: AT5g66220; TT5; chalcone isomerase 1; chalcone isomerase
